# OapR regulon

Organism: Ralstonia solanacearum GMI1000
Source: RegPrecise 3
Regulator type: Transcription factor
Size: 2 genes in 1 operons
Method: comparative genomics reconstruction; positions are relative to the first gene's start codon

Regulated operons:
Operon oapT-oapD
  Site: ACCTATACAGTT-(15)-ATCTGTGCATGT-(15)-CTCTGTACAGTT at -114 (score 14.4)
  oapT (RS02393): Omega-amino acid--pyruvate aminotransferase (EC 2.6.1.18), PLP dependent
  oapD (RS02392): Predicted NAD-dependent succinate-semialdehyde dehydrogenase (EC 1.2.1.16)

Biological process: Gamma-aminobutyrate utilization
Regulator family: GntR/MocR
Regulator locus tag: RS02394
Regulog: OapR - Ralstonia
